Target: JAK1+JAK2+TYK2
Organism: Homo sapiens
Identifier: complex of O60674_P23458_P29597

Regulation collected from pathway and interaction resources:
Signalling regulators without a cited paper, each activates JAK1+JAK2+TYK2: CNTFR+IL6ST, IL11RA+IL6ST, IL13RA1+IL13RA2+IL4R, IL27RA+IL6ST, IL31RA+OSMR, IL6R+IL6ST, IL6ST+LIFR, IL6ST+OSMR [KEGG-MEDICUS]

Intercellular roles and location: intracellular, intracellular intercellular related, receptor